Possible Homo sapiens genes, matched automatically to the figure's text: LOX, ARHGAP31, SAG, DMBT1, RNF7, CISH, BRD2, CGA, FSHB

Caption: Expression profile analysis of genes associated with metabolic pathways. A Salicylic acid metabolic pathway. B Jasmonic acid metabolic pathway. C Flavonoid metabolic pathway
Paper: Comparative transcriptomes reveal insights into different host responses associated with Fusarium head blight resistance in wheat. Hao Wang, et al. BMC Plant Biol. 2025;25(NA). PMC12012965, F3
Pathway figure: Expression profile analysis of genes associated with metabolic pathways
